KCTD11: pathway-derived functional interactions
Reactome functional interaction network. Organism: Homo sapiens.

- KCTD11 is acted on by [expression control] CREB1.